Organism: Homo sapiens
Source: HumanCyc 17.1

Steps:
1. 7-dehydrocholesterol + UV light => pre-vitamin D3
   no enzyme is linked to this step in the database
2. pre-vitamin D3 + heat => vitamin D3
   no enzyme is linked to this step in the database
3. H+ + vitamin D3 + NADPH + oxygen => H2O + calcidiol + NADP+ (EC 1.14.13.159)
   enzyme: vitamin D 25-hydroxylase, encoded by POR + CYP2R1; evidence: experimental, PMID 15465040, 15128933, 18511070. Note: Recombinant human enzyme was expressed in Saccharomyces cerevisiae cells and its activity in the microsomal fraction was determined [PMID 15465040]. Recombinant human, or mouse enzymes were expressed in HEK 293 cells and were shown to convert 14C-labeled vitamin D3 to calcidiol [PMID 12867411].
4. H+ + calcidiol + NADPH + oxygen => H2O + NADP+ + calcitriol (EC 1.14.13.13)
   enzyme: 25-hydroxyvitamin D-1 alpha hydroxylase, mitochondrial, encoded by CYP27B1; located in membrane

Genes (3): POR, CYP2R1, CYP27B1

The pathway described above is: 1,25-dihydroxyvitamin D3 biosynthesis

Identifier: PWY-6076
Synonyms: vitamin D3 biosynthesis; 1,25-dihydroxyvitamin D3 biosynthesis
Pathway class: Hormone, Neurotransmitter, and Signaling Molecule Biosynthesis; Vitamin Biosynthesis
Evidence: computational, experimental
References: PMID 15951480

Summary:
General Background Vitamin D occurs in two forms, vitamin D3 (cholecalciferol) produced in animal skin after exposure to UV light and heat, and vitamin D2 (ergocalciferol) produced in plants, or plant material after exposure to UV light. In its activated form, vitamin D3 is necessary for optimal absorption and regulation of dietary Ca2+ and phosphate. This nutrient is essential for the prevention of rickets, a bone-softening disease. Reviewed in [PMID 15951480, 16563471, 15585789]. There is controversy in the literature as to whether supplemental vitamin D2 is as effective as vitamin D3 in maintaining circulating levels of the 25-hydroxyvitamin D metabolite [PMID 18089691, 17023693]. The production of vitamin D analogs is also an active area of research (reviewed in [PMID 15544953]. About This Pathway vitamin D3, a secosteroid pro-hormone, is produced in the skin by the action of UV light and heat on 7-dehydrocholesterol (pro-vitamin D3), a cholesterol biosynthetic intermediate (as shown in the pathway link). The initial product of photolysis is pre-vitamin D3, which is converted by thermal equilibration to the thermodynamically favored 5,6-isomer, vitamin D3 [PMID 194588]. Under normal conditions, vitamin D3 is transported to the liver via the plasma vitamin D binding protein where it is hydroxylated to calcidiol (25-hydroxy vitamin D3). This compound is transported to the kidney where it is further hydroxylated to the active metabolite calcitriol (1,25-dihydroxyvitamin D3). This metabolite is considered to be a hormone. Its binding to the nuclear vitamin D receptor is followed by a complex series of events that regulate gene expression. It also has non-genomic effects mediated by a membrane receptor and second messengers. Evidence is accumulating that calcitriol has many other functions, including cancer prevention, immune system modulation and endocrine system regulation. Reviewed in [PMID 15951480, 16563471, 15585789, 12520537, 15544953]. The identity of the liver enzyme catalyzing the hydroxylation of vitamin D3 at carbon 25 to form calcidiol has not been firmly established, although current evidence suggests that microsomal cytochrome P450 2R1 is the most likely candidate for this function (in [PMID 15951480] and in [PMID 15465040]). However, studies in pig suggest that both liver microsomal CYP2D25 and mitochondrial cytochrome P450 27A1 (EC 1.14.13.15, see bile acid biosynthesis, neutral pathway) can hydroxylate vitamin D3 to calcidiol [PMID 12670492]. The key, rate-limiting enzyme in the pathway appears to be kidney mitochondrial cytochrome p450 27B1 (P450C1) (EC 1.14.13.13), based on studies in mouse, human and rat. It is negatively regulated by calcitriol at the transcriptional level (reviewed in [PMID 15544953]. However, based on pig studies it has been suggested that 1α hydroxylation of calcidiol in kidney can be accomplished by mitochondrial cytochrome P450 27A1, or a microsomal enzyme, as well as cytochrome p450 27B1 (reviewed in [PMID 11172626]). Catabolism (inactivation) of excess hormone calcitriol is an important regulatory point. It is catabolized in the kidney by pathways involving species-dependent side chain C24, or C23 hydroxylation. The C24 pathway is initiated by cytochrome P450 24A1 which catalyzes initial side chain hydroxylation (CPLX-7690). In the C24 pathway the final metabolite calcitroate is excreted. The C23 pathway produces a side chain lactone end product (in [PMID 17646648]). The expression of both cytochrome p450 27B1 and cytochrome P450 24A1 is modulated by calcitriol and a variety of cellular regulatory agents including parathyroid hormone, calcitonin, and Ca2+ and phosphate levels (reviewed in [PMID 12520537, 15544953]). An additional pathway involving a C3 epimerization of the A-ring has been described [PMID 17196157]. Although the intermediate metabolites in the C24 and C23 pathways have been determined ([PMID 2719932] and in [PMID 17646648]) and cytochrome P450 24A1 has been suggested to catalyze successive oxidations in these pathways, the complete reaction equations and the identity of any other enzymes that may participate in these pathways remain to be determined.
